MIR423 (Homo sapiens): relations recorded in Comparative Toxicogenomics Database

MIR423 is affected by 17beta-estradiol [PMID 30328349]; Arsenic [PMID 30457847]; Carbon [PMID 26068961]; Mercury [PMID 26252056]; amphotericin B [PMID 28534445]; bisphenol A [PMID 28238728]; ethanol [PMID 28545106]; hydrogen peroxide [PMID 26339600]; isoprene [PMID 31765140]; morphine [PMID 20564181]; progesterone [PMID 30328349]; sodium arsenite [PMID 28972549, 34032870].